Candidate Homo sapiens genes, from OCR of the figure and alias matching: MTOR, STAT3, RORA, TRAF6, TNF
Candidate Mus musculus genes, from OCR of the figure and alias matching: Mtor, Stat3, Rora, Traf6, Act1, Tnf

Caption: Mechanism of Kunxian capsule in treating RA. The red nodes represent targets in Kunxian capsule. (A) Through intermediate protein Gβγ, GPCRs regulated the activation of PI3Ks. The phosphorylation of PI3K activated AKT which lead to downstream cascades, such as controlling cell proliferation, protein translation. JAK-STAT signaling is related with the proliferation of the inflammatory cells. Lastly, cAMP, a second messenger affected by calcium signaling pathway, could activate PI3K via intermediate molecules, such as PKA and mTOR, which are high degree targets in KX. KX inhibits the three pathways and decrease cell proliferation and promote cell apoptosis in RA. (B) Th17 cells could be activated by IL-1β (through mTOR-ROR) or IL-6 (through STAT3-HIF1-ROR). Subsequently, the activated TH17 cells released IL-17, which activated the downstream effector cells, such as monocytes, macrophages, and synovial fibroblast. These cells could release inflammatory cytokines which could promoted cartilage damage. KX could target at the critical checkpoints in the pathways, downregulating the inflammatory cells proliferation and alleviating cartilage damage.
Paper: Kunxian Capsule for Rheumatoid Arthritis: Inhibition of Inflammatory Network and Reducing Adverse Reactions Through Drug Matching. Yujun Tang, et al. Front Pharmacol. 2020;11:485. PMC7181472, F5
Pathway figure: Kunxian capsule in treating RA
